One subsystem of González-Domenech2012_MetabolicNetwork_iCG238 (BioModels MODEL1110130000), a genome-scale metabolic model of Blattabacterium cuenoti: 1 reaction and 1 gene.

reaction | equation | compartment | EC | gene rule | PMID
arginase | L-Arginine_C6H15N4O2 + H2O_H2O → Ornithine_C5H13N2O2 + Urea_CH4N2O | cytosol | 3.5.3.1 | BLBBGE_059 | -

Subsystem: Urea cycle/amino group metabolism